MNXR179463: RXN-525

Reaction: (2R,3R)-dihydrokaempferol (MNXM1125) + O2 (MNXM735438) + NADPH (MNXM738702) = (2R,3R)-dihydroquercetin (MNXM1370060) + NADP(+) (MNXM5)
Not balanced or not checked.

The same reaction in each source database:
- ModelSEED rxn30851 (RXN-525; reac_810): NADPH + O2 + Aromadendrin = NADP + Taxifolin
